GINsim logical model, repository saran-pankaew/autophagy: Atg_stress_v10 (part 2 of 2)

- Mitoch permeability: symbol MOMP; levels 0-1. Bax [1,max] ; positive "Apoptosis Regulation at the Mitochondrial Outer Membrane" PMID : 24453042 "BH3-only proteins: a 20-year stock-take" PMID: 25565426  cMyc [1,max] ; positive Fact : cMyc seems to induce the release of Cyt_c through MOMP in a Bid dependent manner. "Self-consumption: the interplay of autophagy and apoptosis" PMID : 24401948  PARKIN [1,max] ; negative VPS34 [1,max] ; negative Ulk_C [1,max] ; negative LC3-II [1,max] ; negative Fact : PARKIN target the defective mitochondry for mitophagy, hence removing it for the cytoplasm. "Self-consumption: the interplay of autophagy and ap
- Cytochrome C: symbol Cyt_C; levels 0-1. MOMP [1,max] ; positive "Apoptosis Regulation at the Mitochondrial Outer Membrane" PMID : 24453042
- Caspase 9/APAF1 complexe: symbol Caspase9_APAF1_C; levels 0-1. Cyt_C [1,max] ; positive "Caspases: a molecular switch node in the crosstalk between autophagy and apoptosis." PMID : 25285039
- Caspase3/6/7 complexe: symbol Caspase_3_6_7_C; levels 0-1. Caspase9_APAF1_C [1,max] ; positive "Caspases: a molecular switch node in the crosstalk between autophagy and apoptosis." PMID : 25285039
- BIM: symbol BCL2L11; levels 0-1. BCL2L11  JNK [1,max] ; negative Fact : Phopshorilation by JNK prevent the interaction of BIM with BCN1 "Self-consumption: the interplay of autophagy and apoptosis" PMID : 24401948  NFkappaB [1,max] ; negative Fact : downregulation of transcription by NFkappaB "Regulation of autophagy by stress-responsive transcription factors" PMID : 23726895  "The impact of the endoplasmic reticulum protein-folding environment on cancer development" PMID: 25145482 "Mechanisms of ER Stress-Mediated Mitochondrial Membrane Permeabilization" PMID: 20169117
- JNK: symbol MAPK8; levels 0-1. PKD [1,max] ; positive Fact : PKD phosphorilate JNK, activating its pathways. Organism : HEK293 Confidence : 8/10 "DAP kinase regulates JNK signaling by binding and activating protein kinase D under oxidative stress" PMID : 17703233  SQSTM1 [1,max] ; negative Fact : SQSTM1 interact and inhibit MAPK8 (JNK) through its PB1 domain "p62: a versatile multitasker takes on cancer" PMID : 22424619  JIP [1,max] ; positive Kinesin-1 [1,max] ; positive Fact : JIP and Kinesin-1 are activated when Tubulin is hyperacetilated during starvation, allowing them to activated JNK, notably its activity of direupti
- 14-3-3: symbol YWHAB; levels 0-1
- PINK1: levels 0-1. PINK1   MOMP [1,max] ; positive Fact : Dissipation of the ΔΨm caused by MOMP leads to the accumulation of PINK1 (wich is not degraded anymore) on the mytochondry membrane. "Self-consumption: the interplay of autophagy and apoptosis" PMID : 24401948
- PARKIN: symbol PARK2; levels 0-1. PARK2   PINK1 [1,max] ; positive Fact : PARKIN is recruited and phosphorilated by PINK1 "Self-consumption: the interplay of autophagy and apoptosis" PMID : 24401948
- Caspase 8: symbol CASP8; levels 0-1. CASP8   TNF_R_or_DR [1,max] ; positive FLIP [1,max] ; negative Fact : CASP8 is activated be TNF receptors or Death receptors. This activation is competitively inhibited by FLIP activation. "Self-consumption: the interplay of autophagy and apoptosis" PMID : 24401948 "Caspases: a molecular switch node in the crosstalk between autophagy and apoptosis." PMID : 25285039
- DAPK: symbol DAPK1; levels 0-1. DAPK1  ERK [1,max] ; positive Fact : Phosphorilation of DAPK at Ser 735 by ERK increase its catalitic activity. "The Beclin 1 network regulates autophagy and apoptosis" PMID : 21311563  TP53_nuc [1,max] ; positive Fact : Transcription activation of DAPK1 by TP53 "Regulation of autophagy by stress-responsive transcription factors" PMID : 23726895  Ca_cyto [1,max] ; positive Fact : cytosolic calcium can activate DAPK1 "Calcium homeostasis and ER stress in control of autophagy in cancer cells" PMID: 25821797
- ERK_cytosolique: symbol MAP3K; levels 0-1. MAP3K  MAP2K1 [1,max] ; positive Fact : Post-translationnal activation "A Non-canonical MEK_ERK Signaling Pathway Regulates Autophagy via Regulating Beclin 1" PMID : 19520853
- PKD: symbol PRKD1; levels 0-1. PRKD1    DAPK [1,max] ; positive Fact : DAPK phosphorilate PKD, wich increase its kinase activity toward JNK Organism : HEK293 Confidence : 8/10 "DAP kinase regulates JNK signaling by binding and activating protein kinase D under oxidative stress" PMID : 17703233
- MEK: symbol MAP2K1; levels 0-1. PRKA [1,max] ; positive Fact : MAP2K1 (MEK) is a downstream target of PRKA under starvation condition "A Non-canonical MEK_ERK Signaling Pathway Regulates Autophagy via Regulating Beclin 1" PMID : 19520853  RAF [1,max] ; positive Fact : This is a canonical pathway of MAP2K activation. "RAS Interaction with PI3K: More Than Just Another Effector Pathway" PMID : 21779497
- Lysosome production: symbol Lysosome_prod; levels 0-1. TFEB [1,max] ; positive Fact : TFEB activate the transcription of various genes implicated in the production of lysosomes "A Non-canonical MEK_ERK Signaling Pathway Regulates Autophagy via Regulating Beclin 1" PMID : 19520853
- BCL2: levels 0-1. Keap1 [1,max] ; negative Fact : Keap1 et Bcl-2 coprécipite (vice versa). Interaction avec le domaine BH2 de Bcl-2. Cela entraine l'ubiquitination et la degradation de Bcl-2. Correlation inverse entre l'expression proteique de Keap1 et Bcl-2. Anti-oxidant TBHQ disrupt this interaction. Personnal comment : Strong methodology Confidence : 9/10 "INrf2 (Keap1) targets Bcl-2 degradation and controls cellular apoptosis" PMID : 20865015   MAPK8 [1,max] ; negative Fact : MAPK8 (JNK) both prevent the interaction of BCL2 with BECN1 and prevent its antiapoptotic action "Self-consumption: the interplay of
- H2O2: levels 0-1. "The IP3 receptor–mitochondria connection in apoptosis and autophagy" PMID: 21146562
- MTOR_C2: levels 0-1. TSC2 [1,max] ; positive "The PTEN–PI3K pathway of feedbacks and cross-talks" PMID : 18794886
- BID: levels 0-1. CASP8 [1,max] ; positive Fact : BID is cleaved by caspase 8, and its cleaved form can activate MOMP through BAX and BAK. "Fractional killing arises from cell‐to‐cell variability in overcoming a caspase activity threshold" PMID: 25953765
- FLIP: levels 0-1. [CORRECTED 2026-09: FLIP now downstream of NFkappaB, not TNF_R_or_DR directly - FLIP/CFLAR is an NF-kB target gene induced after receptor engagement (Micheau & Tschopp 2003; Kreuz 2001), not simultaneous with it.]   "Caspases: a molecular switch node in the crosstalk between autophagy and apoptosis." PMID : 25285039
- RAS: levels 0-1. SOS [1,max] ; positive Fact : RAS is activated by SOS, following RTKs activation. "RAS Interaction with PI3K: More Than Just Another Effector Pathway" PMID : 21779497
- RAF: levels 0-1. RAS [1,max] ; positive Fact : Activated RAS activates RAF "RAS Interaction with PI3K: More Than Just Another Effector Pathway" PMID : 21779497
- SOS: levels 0-1. GRB2 [1,max] ; positive Fact : when GRB2 is bound to RTK, it activates SOS. "RAS Interaction with PI3K: More Than Just Another Effector Pathway" PMID : 21779497
- GRB2: levels 0-1. RTK [1,max] ; positive Fact : Ligand bound RTK bind GRB2 "RAS Interaction with PI3K: More Than Just Another Effector Pathway" PMID : 21779497
- GAB: levels 0-1. GRB2 [1,max] ; positive Fact : When GRB2 is bound to RTK, it can bind GAB. "RAS Interaction with PI3K: More Than Just Another Effector Pathway" PMID : 21779497
- EGFR: levels 0-1. Growth_factor [1,max] ; positive Fact: Receptor Tyrosine Kinases are activated by binding of growth factors "RAS Interaction with PI3K: More Than Just Another Effector Pathway" PMID : 21779497
- Insuline: levels 0-1; fixed
- JIP: levels 0-1. Tubulin [1,max] ; positive Fact : Tubulin hyperacitaltion is required for the activity of JIP toward JNK "Starvation-induced Hyperacetylation of Tubulin Is Required for the Stimulation of Autophagy by Nutrient Deprivation" PMID: 20484055
- Kinesin_1: levels 0-1. Tubulin [1,max] ; positive Fact : Tubulin acetilation is required for kinesin-1 to bind MAPK8 and activate it. "Starvation-induced Hyperacetylation of Tubulin Is Required for the Stimulation of Autophagy by Nutrient Deprivation" PMID: 20484055
- Tubulin: levels 0-1. AA_Starvation [1,max] ; positive Fact : During starvation, Tubulin is hyperacetylated, changing its conformation and modulating its protein environement. "Starvation-induced Hyperacetylation of Tubulin Is Required for the Stimulation of Autophagy by Nutrient Deprivation" PMID: 20484055
- WIPI-1: symbol WIPI_1; levels 0-1. PI3P [1,max] ; positive Fact : WIPI-1 bind to PI3P produced by PIK3C3 and participate in autophagosome formation. "Calcium-permeable ion channels in control of autophagy and cancer." PMID: 24106480
- SP1: levels 0-1. mRNA_SP1 [1,max] ; positive "Sp1 is involved in H2O2-induced PUMA gene expression and apoptosis in colorectal cancer cells" PMID: 18811981 "Sp1 and p73 activate PUMA following serum starvation" PMID: 18579560
- mRNA_BBC3: levels 0-1. SP1 [1,max] ; positive Fact : SP1 and BBC3 seems to mediate apoptosis when ROS levels are high. SP1 is a transcription factor of BBC3. MRNA_BBC3 increase when H2O2 level is high, and silencing of SP1 suppress this effect. "Sp1 is involved in H2O2-induced PUMA gene expression and apoptosis in colorectal cancer cells" PMID: 18811981 "Sp1 and p73 activate PUMA following serum starvation" PMID: 18579560
- ER_stress: levels 0-1. Glucose_starv [1,max] ; positive O_stress [1,max] ; positive  AA_Starvation [1,max] ; positive Fact : During AA starv, UPR is triggered "ATF4-dependent transcription mediates signaling of amino acid limitation." PMID: 19800252
- Glucose_starvation: symbol Glucose_starv; levels 0-1; fixed
- Ca_cyto: levels 0-1. ER_stress [1,max] ; positive Fact : During ER_stress, Calcium is released in the cytosole, wich activate CAMKKB and DAPK1 "Calcium homeostasis and ER stress in control of autophagy in cancer cells" PMID: 25821797
- CAMKKB: levels 0-1. Ca_cyto [1,max] ; positive Fact : cytosolic Calcium can activate CAMMKB, wich activates PRKA "Calcium homeostasis and ER stress in control of autophagy in cancer cells" PMID: 25821797
- IRE1: levels 0-1. ER_stress [1,max] ; positive Fact : IRE1 is activated by ER_stress "Calcium homeostasis and ER stress in control of autophagy in cancer cells" PMID: 25821797
- IP3R: levels 0-1. ER_stress [1,max] ; positive Fact : During ER-stre, IP3R is placed in front of VDAC mitochondrial channels, hence they transfer Calcium to the mitochondria. They also release some calcium in the cytoplasm. "The IP3 receptor–mitochondria connection in apoptosis and autophagy" PMID: 21146562
- IP3R in phase with VDAC: symbol IP3R_VDAC; levels 0-1. IP3R [1,max] ; positive Fact : when the VDAC and IP3R at in front of each other and IP3R is activated, Ca is transfered to the mitochondria "The IP3 receptor–mitochondria connection in apoptosis and autophagy" PMID: 21146562
- Mitochondrial_overcharge: symbol Mito_overcharge; levels 0-1. IP3R_VDAC [1,max] ; positive Fact : Transfer of Ca in the mitochondria through IP3R and VDAC overactivate mitochondria, thus gradually damaging it and producing ROS. "The IP3 receptor–mitochondria connection in apoptosis and autophagy" PMID: 21146562
- mRNA_CHOP: levels 0-1. ATF4 [1,max] ; positive Fact : CHOP transcription is increased during ER stress, because of ATF4 transcription factor. "The impact of the endoplasmic reticulum protein-folding environment on cancer development" PMID: 25145482 "Mechanisms of ER Stress-Mediated Mitochondrial Membrane Permeabilization" PMID: 20169117
- CHOP: levels 0-1. mRNA_CHOP [1,max] ; positive Fact : when chop is activated, it can induce the transcription of BCL2L11 "Mechanisms of ER Stress-Mediated Mitochondrial Membrane Permeabilization" PMID: 20169117 "The impact of the endoplasmic reticulum protein-folding environment on cancer development" PMID: 25145482
- mRNA_BCL2: levels 0-1
- mRNA_BCL2L11: levels 0-1. "Mechanisms of ER Stress-Mediated Mitochondrial Membrane Permeabilization" PMID: 20169117 "The impact of the endoplasmic reticulum protein-folding environment on cancer development" PMID: 25145482
- CHOP_sustained: levels 0-1. CHOP [1,max] ; positive Fact: during prolonged ER stress, it seems that the sustained activity of CHOP allow BCL2L11 to escpae from its inhibition (notably MAPK8) "Mechanisms of ER Stress-Mediated Mitochondrial Membrane Permeabilization" PMID: 20169117 "The impact of the endoplasmic reticulum protein-folding environment on cancer development" PMID: 25145482
- ROMO1: levels 0-1
- mRNA_ROMO1: levels 0-1
- mRNA_ATF4: levels 0-1. EIF2AK3 [1,max] ; positive Fact : During UPR, ATF4 expression is induced by PERK (and also by GCN2). "ATF4-dependent transcription mediates signaling of amino acid limitation." PMID: 19800252
- ATF4: levels 0-1
- mRNA_SP1: levels 0-1. H2O2 [1,max] ; positive Fact : SP1 mRNA level increase when H202 levels are high. "Sp1 is involved in H2O2-induced PUMA gene expression and apoptosis in colorectal cancer cells" PMID: 18811981 "Sp1 and p73 activate PUMA following serum starvation" PMID: 18579560
- SP1_sustained: levels 0-1

Logical rules
- Apoptosis: level 1 if Caspase_3_6_7_C; otherwise 0
   inputs: Caspase3/6/7 complexe (activates)
- Proliferation: level 1 if EIF4E and Cell_cycle; otherwise 0
   inputs: eIF4E (activates), Cell_cycle (activates)
- Nrf2: level 1 if not KEAP1 and not GSK3A and EIF2AK3; otherwise 0
   inputs: Keap1 (inhibits), GSK-3 (inhibits), PERK (activates)
- Keap1: otherwise 0
   inputs: H2O2 (inhibits), O_stress (inhibits), p21_CDKN1A_waf1 (inhibits)
- GSK-3: level 1 if not AKT1 and not RPS6KB1; otherwise 0
   inputs: S6K (inhibits), Akt (inhibits)
- Nqo1: otherwise 0
   inputs: Nrf2 (activates)
- LKB1: level 1 if ATM; otherwise 0
   inputs: ATM (activates)
- p38_alpha: level 1 if STK11; otherwise 0
   inputs: LKB1 (activates)
- ATM: level 1 if O_stress; otherwise 0
   inputs: O_stress (activates)
- Ulk_Complexe: level 1 if ATG13 and ULK1 and RB1CC1 and TRAF6; otherwise 0
   inputs: TRAF6 (activates), Ulk1 (activates), FIP200 (activates), Atg13 (activates)
- p21_CDKN1A_waf1: level 1 if TP53_nuc; otherwise 0
   inputs: p53_nuclear (activates)
- p53_nuclear: level 1 if NQO1 and not MDM2 and not FOXO; otherwise 0
   inputs: FOXO (inhibits), Nqo1 (activates), Mdm2 (inhibits)
- FOXO: level 1 if not AKT1 and O_stress and not MAPK8; otherwise 0
   inputs: Akt (inhibits), JNK (inhibits), O_stress (activates)
- mTor_C1: level 1 if RPTOR and RHEB and not FKBP8; otherwise 0
   inputs: FKBP38 (inhibits), Raptor (activates), Rheb (activates)
- Atg13: level 1 if not MTOR; otherwise 0
   inputs: mTor_C1 (inhibits)
- FIP200: level 1 if not TP53_cyto; otherwise 0
   inputs: p53_cyto (inhibits)
- p53_cyto: level 1 if NQO1 and not MDM2 and FOXO and not AA_Starvation; otherwise 0
   inputs: FOXO (activates), AA_Starvation (inhibits), Nqo1 (activates), Mdm2 (inhibits)
- Ulk1: level 1 if PRKA and not MTOR; otherwise 0
   inputs: AMPK (activates), mTor_C1 (inhibits)
- AMPK: level 1 if (STK11 or CAMKKB or AA_Starvation or not Growth_factor) and not ULK1; otherwise 0
   inputs: AA_Starvation (activates), Ulk1 (inhibits), Growth_factor (inhibits), LKB1 (activates), CAMKKB (activates)
- PERK: level 1 if ER_stress; otherwise 0
   inputs: ER_stress (activates)
- Raptor: level 1 if not PRKA and RRAGA; otherwise 0
   inputs: AMPK (inhibits), RagA_and_B (activates)
- TSC2_C: level 1 if PRKA and not AKT1; otherwise 0
   inputs: AMPK (activates), Akt (inhibits)
- AMBRA1: level 1 if ULK1 and not MTOR and not Caspase_3_6_7_C; otherwise 0
   inputs: Caspase3/6/7 complexe (inhibits), Ulk1 (activates), mTor_C1 (inhibits)
- Mdm2: level 1 if (NFE2L2 or AKT1) and not ATM; otherwise 0
   inputs: Nrf2 (activates), Akt (activates), ATM (inhibits)
- Bcl2_BECN1_complexe: level 1 if not MAP3K and not MAPK8 and not DAPK1 and BECN1 and BCL2 and not BBC3; otherwise 0
   inputs: DAPK (inhibits), Beclin1 (activates), BCL2 (activates), JNK (inhibits), Puma (inhibits), ERK_cytosolique (inhibits)
- Beclin1: level 1 if not BCL2_BECN1_C and Ulk_C and AMBRA1 and TRAF6 and not BCL2L11 and not Caspase_3_6_7_C and not YWHAB; otherwise 0
   inputs: TRAF6 (activates), Caspase3/6/7 complexe (inhibits), Ulk_Complexe (activates), 14-3-3 (inhibits), BIM (inhibits), AMBRA1 (activates), Bcl2_BECN1_complexe (inhibits)
- Akt: level 1 if (PIK3CA and not PPP2R) or (MTOR_C2 and PIK3CA); otherwise 0
   inputs: MTOR_C2 (activates), PP2A (inhibits), PI3K_C1 (activates)
- PI3K_C1: level 1 if not PTEN and not IKBKB and (PDGFRA or IRS1 or EGFR or GAB or RAS); otherwise 0
   inputs: IRS1 (activates), EGFR (activates), IKBKB (inhibits), RAS (activates), PDGFRA_and_B (activates), GAB (activates), PTEN (inhibits)
- RagA_and_B: level 1 if not AA_Starvation or Autop_digestion; otherwise 0
   inputs: AA_Starvation (inhibits), Autop_digestion (activates)
- Atg14L: level 1 if BECN1; otherwise 0
   inputs: Beclin1 (activates)
- VPS34: level 1 if BECN1 and (ATG14 or UVRAG); otherwise 0
   inputs: Beclin1 (activates), UVRAG_Free (activates), Atg14L (activates)
- Rab7: level 1 if UVRAG and MON1A; otherwise 0
   inputs: UVRAG_Free (activates), Mon1_Ccz1_C (activates)
- UVRAG_Free: level 1 if PIK3C3; otherwise 0
   inputs: VPS34 (activates)
- PI3P: level 1 if PIK3C3; otherwise 0
   inputs: VPS34 (activates)
- LC3-II: level 1 if ATG3; otherwise 0
   inputs: Atg3 (activates)
- Atg3: level 1 if Atg16L_Atg5_Atg12; otherwise 0
   inputs: Atg16L_Atg5_Atg12 (activates)
- S6K: level 1 if MTOR; otherwise 0
   inputs: mTor_C1 (activates)
- IRS1: level 1 if not RPS6KB1 and Insuline; otherwise 0
   inputs: S6K (inhibits), Insuline (activates)
- PTEN: level 1 if ROCK and not NEDD4; otherwise 0
   inputs: ROCK (activates), NEDD4-1 (inhibits)
- Autophago_synthesis: level 1 if MAP1LC3A_II and WIPI_1; otherwise 0
   inputs: LC3-II (activates), WIPI-1 (activates)
- Autophagosome_maturation: level 1 if RAB7A and Atphgo_form; otherwise 0
   inputs: Autophago_synthesis (activates), Rab7 (activates)
- Rheb: level 1 if not TSC2; otherwise 0
   inputs: TSC2_C (inhibits)
- FKBP38: level 1 if not RHEB; otherwise 0
   inputs: Rheb (inhibits)
- PP2A: level 1 if FOXO; otherwise 0
   inputs: FOXO (activates)
- PDGFRA_and_B: level 1 if not MTOR; otherwise 0
   inputs: mTor_C1 (inhibits)
- eIF4E: level 1 if not EIF4EBP1; otherwise 0
   inputs: 4E-BP1 (inhibits)
- RhoA: level 1 if not PIK3CA; otherwise 0
   inputs: PI3K_C1 (inhibits)
- ROCK: level 1 if RHOA; otherwise 0
   inputs: RhoA (activates)
- NEDD4-1: level 1 if PIK3CA; otherwise 0
   inputs: PI3K_C1 (activates)
- 4E-BP1: level 1 if not MTOR; otherwise 0
   inputs: mTor_C1 (inhibits)
- TRAF6: level 1 if AMBRA1; otherwise 0
   inputs: AMBRA1 (activates)
- TFEB: level 1 if not MTOR and not MAP3K; otherwise 0
   inputs: mTor_C1 (inhibits), ERK_cytosolique (inhibits)
- cMyc: level 1 if not AMBRA1 and not GSK3A and MAP3K; otherwise 0
   inputs: GSK-3 (inhibits), AMBRA1 (inhibits), ERK_cytosolique (activates)
- Mon1_Ccz1_C: level 1 if PI3P; otherwise 0
   inputs: PI3P (activates)
- Atg16L_Atg5_Atg12: level 1 if PI3P; otherwise 0
   inputs: PI3P (activates)
- NFκB: level 1 if not NFKBIA; otherwise 0
   inputs: IκB (inhibits)
- IKBKB: level 1 if TRAF6 or TNF_R_or_DR; otherwise 0
   inputs: TRAF6 (activates), TNF_receptor and trail receptor (activates)
- IκB: level 1 if not IKBKB; otherwise 0
   inputs: IKBKB (inhibits)
- Autop_digestion: level 1 if Atphgo_mat; otherwise 0
   inputs: Autophagosome_maturation (activates)
- pRB: level 1 if p21; otherwise 0
   inputs: p21_CDKN1A_waf1 (activates)
- Cell_cycle: level 1 if not pRB; otherwise 0
   inputs: pRB (inhibits)
- Bax: level 1 if not BCL2 and (BID or BCL2L11 or BBC3); otherwise 0
   inputs: BCL2 (inhibits), BID (activates), Puma (activates), BIM (activates)
- Puma: level 1 if (mRNA_BBC3 and not Atphgo_mat) or (mRNA_BBC3 and SP1_sustained); otherwise 0
   inputs: SP1_sustained (activates), mRNA_BBC3 (activates), Autophagosome_maturation (inhibits)
- Mitoch permeability: level 1 if BAX and not (PARK2 and Atphgo_mat); otherwise 0
   inputs: PARKIN (inhibits), Autophagosome_maturation (inhibits), Bax (activates)
- Cytochrome C: level 1 if MOMP; otherwise 0
   inputs: Mitoch permeability (activates)
- Caspase 9/APAF1 complexe: level 1 if Cyt_C; otherwise 0
   inputs: Cytochrome C (activates)
- Caspase3/6/7 complexe: level 1 if Caspase9_APAF1_C or CASP8; otherwise 0
   inputs: Caspase 9/APAF1 complexe (activates), Caspase 8 (activates)
- BIM: level 1 if (mRNA_BCL2L11 and not MAPK8 and not Atphgo_mat) or (mRNA_BCL2L11 and CHOP_sustained); otherwise 0
   inputs: JNK (inhibits), CHOP_sustained (activates), mRNA_BCL2L11 (activates), Autophagosome_maturation (inhibits)
- JNK: level 1 if PRKD1 or (Kinesin_1 and JIP) or IRE1; otherwise 0
   inputs: Kinesin_1 (activates), JIP (activates), PKD (activates), IRE1 (activates)
- 14-3-3: level 1 if AKT1; otherwise 0
   inputs: Akt (activates)
- PINK1: level 1 if MOMP; otherwise 0
   inputs: Mitoch permeability (activates)
- PARKIN: level 1 if PINK1; otherwise 0
   inputs: PINK1 (activates)
- Caspase 8: level 1 if TNF_R_or_DR and not FLIP; otherwise 0
   inputs: FLIP (inhibits), TNF_receptor and trail receptor (activates)
- DAPK: level 1 if MAP3K or Ca_cyto; otherwise 0
   inputs: Ca_cyto (activates), ERK_cytosolique (activates)
- ERK_cytosolique: level 1 if MAP2K1; otherwise 0
   inputs: MEK (activates)
- PKD: level 1 if DAPK1; otherwise 0
   inputs: DAPK (activates)
- MEK: level 1 if PRKA or RAF; otherwise 0
   inputs: AMPK (activates), RAF (activates)
- Lysosome production: level 1 if TFEB; otherwise 0
   inputs: TFEB (activates)
- BCL2: level 1 if not KEAP1 and not MAPK8 and mRNA_BCL2; otherwise 0
   inputs: Keap1 (inhibits), JNK (inhibits), mRNA_BCL2 (activates)
- H2O2: level 1 if Mito_overcharge or ROMO1; otherwise 0
   inputs: Mitochondrial_overcharge (activates), ROMO1 (activates)
- MTOR_C2: level 1 if TSC2; otherwise 0
   inputs: TSC2_C (activates)
- BID: level 1 if CASP8; otherwise 0
   inputs: Caspase 8 (activates), cMyc (activates)
- FLIP: level 1 if NFkappaB; otherwise 0
   inputs: NFκB (activates)
- RAS: level 1 if SOS; otherwise 0
   inputs: SOS (activates)
- RAF: level 1 if RAS; otherwise 0
   inputs: RAS (activates)
- SOS: level 1 if GRB2; otherwise 0
   inputs: GRB2 (activates)
- GRB2: level 1 if EGFR; otherwise 0
   inputs: EGFR (activates)
- GAB: level 1 if GRB2; otherwise 0
   inputs: GRB2 (activates)
- EGFR: level 1 if Growth_factor; otherwise 0
   inputs: Growth_factor (activates)
- JIP: level 1 if Tubulin; otherwise 0
   inputs: Tubulin (activates)
- Kinesin_1: level 1 if Tubulin; otherwise 0
   inputs: Tubulin (activates)
- Tubulin: level 1 if AA_Starvation; otherwise 0
   inputs: AA_Starvation (activates)
- WIPI-1: level 1 if PI3P; otherwise 0
   inputs: PI3P (activates)
- SP1: level 1 if mRNA_SP1; otherwise 0
   inputs: mRNA_SP1 (activates)
- mRNA_BBC3: level 1 if SP1 or CHOP_sustained; otherwise 0
   inputs: SP1 (activates), CHOP_sustained (activates)
- ER_stress: level 1 if O_stress or Glucose_starv or AA_Starvation; otherwise 0
   inputs: AA_Starvation (activates), Glucose_starvation (activates), O_stress (activates)
- Ca_cyto: level 1 if ER_stress; otherwise 0
   inputs: ER_stress (activates)
- CAMKKB: level 1 if Ca_cyto; otherwise 0
   inputs: Ca_cyto (activates)
- IRE1: level 1 if ER_stress; otherwise 0
   inputs: ER_stress (activates)
- IP3R: level 1 if ER_stress; otherwise 0
   inputs: ER_stress (activates)
- IP3R in phase with VDAC: level 1 if IP3R; otherwise 0
   inputs: IP3R (activates)
- Mitochondrial_overcharge: level 1 if IP3R_VDAC; otherwise 0
   inputs: IP3R in phase with VDAC (activates)
- mRNA_CHOP: level 1 if ATF4; otherwise 0
   inputs: ATF4 (activates)
- CHOP: level 1 if mRNA_CHOP; otherwise 0
   inputs: mRNA_CHOP (activates)
- mRNA_BCL2: level 1 if not CHOP; otherwise 0
   inputs: CHOP (inhibits)
- mRNA_BCL2L11: level 1 if CHOP or TP53_nuc; otherwise 0
   inputs: CHOP (activates), p53_nuclear (activates)
- CHOP_sustained: level 1 if CHOP; otherwise 0
   inputs: CHOP (activates)
- ROMO1: level 1 if mRNA_ROMO1; otherwise 0
   inputs: mRNA_ROMO1 (activates)
- mRNA_ROMO1: level 1 if not Growth_factor; otherwise 0
   inputs: Growth_factor (inhibits)
- mRNA_ATF4: level 1 if EIF2AK3; otherwise 0
   inputs: PERK (activates)
- ATF4: level 1 if mRNA_ATF4; otherwise 0
   inputs: mRNA_ATF4 (activates)
- mRNA_SP1: level 1 if H2O2; otherwise 0
   inputs: H2O2 (activates)
- SP1_sustained: level 1 if SP1; otherwise 0
   inputs: SP1 (activates)